# hsa-miR-6506-5p

Organism: Homo sapiens
Source: miRTarBase
Content: experimentally tested microRNA to target interactions; genes are those of the organism named

Weak evidence from HITS-CLIP, PMID 19536157 (14):
LETM2 PPP1R16B F9 CDIPT ABHD12 NCAPG2 MAPKAPK5 NUP98 RAB21 TMEM120B AJAP1 TMBIM4 PDE4C ZNF85

Weak evidence from HITS-CLIP, PMID 21572407 (1):
- PCNX2 (pecanex 2)

Weak evidence from HITS-CLIP, PMID 22927820 (4):
- LIAS (lipoic acid synthetase)
- MTMR9 (myotubularin related protein 9)
- SEPTIN6 (septin 6)
- SLC35F6 (solute carrier family 35 member F6)

Weak evidence from HITS-CLIP, PMID 23313552 (127):
- ABCG8 (ATP binding cassette subfamily G member 8)
- ABHD18 (abhydrolase domain containing 18)
- ACOT9 (acyl-CoA thioesterase 9)
- ADO (2-aminoethanethiol dioxygenase)
- AGMAT (agmatinase (putative))
- AIFM2 (AIF family member 2, ferroptosis suppressor)
- ANKS4B (ankyrin repeat and sterile alpha motif domain containing 4B)
- APEX2 (apurinic/apyrimidinic endodeoxyribonuclease 2)
- ARGFX (arginine-fifty homeobox)
- ASB16 (ankyrin repeat and SOCS box containing 16)
- BKGD (beta-keto-L-gulonate decarboxylase)
- C15orf40 (chromosome 15 open reading frame 40)
- C1orf50 (chromosome 1 open reading frame 50)
- CCDC125 (coiled-coil domain containing 125)
- CCDC198 (coiled-coil domain containing 198)
- CCS (copper chaperone for superoxide dismutase)
- CD28 (CD28 molecule)
- CEP104 (centrosomal protein 104)
- CFAP68 (cilia and flagella associated protein 68)
- CLPX (caseinolytic mitochondrial matrix peptidase chaperone subunit X)
- CPT1A (carnitine palmitoyltransferase 1A)
- CXorf38 (chromosome X open reading frame 38)
- DDI2 (DDI proteasomal shuttling factor 2)
- DNAJB4 (DnaJ heat shock protein family (Hsp40) member B4)
- DNAL1 (dynein axonemal light chain 1)
- EIF2B2 (eukaryotic translation initiation factor 2B subunit beta)
- EPG5 (ectopic P-granules 5 autophagy tethering factor)
- ESR2 (estrogen receptor 2)
- F2RL1 (F2R like trypsin receptor 1)
- FAAP24 (FA core complex associated protein 24)
- FOXRED2 (FAD dependent oxidoreductase domain containing 2)
- GABPB1 (GA binding protein transcription factor subunit beta 1)
- GDF5-AS1 (GDF5 antisense RNA 1)
- GK5 (glycerol kinase 5)
- GNB5 (G protein subunit beta 5)
- GPR137B (G protein-coupled receptor 137B)
- GPRIN3 (GPRIN family member 3)
- GTF2H3 (general transcription factor IIH subunit 3)
- GTF2IRD2 (GTF2I repeat domain containing 2)
- GTF2IRD2B (GTF2I repeat domain containing 2B)
- HS3ST1 (heparan sulfate-glucosamine 3-sulfotransferase 1)
- IFIT3 (interferon induced protein with tetratricopeptide repeats 3)
- IRAK4 (interleukin 1 receptor associated kinase 4)
- ISCA2 (iron-sulfur cluster assembly 2)
- KCND3 (potassium voltage-gated channel subfamily D member 3)
- KDSR (3-ketodihydrosphingosine reductase)
- KIAA1549 (KIAA1549)
- LDHD (lactate dehydrogenase D)
- LIMD1 (LIM domain containing 1)
- LINC00598 (long independently transcribed non-coding RNA 598)
- LRIF1 (ligand dependent nuclear receptor interacting factor 1)
- LRRD1 (leucine rich repeats and death domain containing 1)
- LY6G5B (lymphocyte antigen 6 family member G5B)
- MAN2B2 (mannosidase alpha class 2B member 2)
- MBD1 (methyl-CpG binding domain protein 1)
- METTL8 (methyltransferase 8, tRNA N3-cytidine)
- MOB3A (MOB kinase activator 3A)
- MRI1 (methylthioribose-1-phosphate isomerase 1)
- MRPL37 (mitochondrial ribosomal protein L37)
- MTRFR (mitochondrial translation release factor in rescue)
- MYLK3 (myosin light chain kinase 3)
- MYO1F (myosin IF)
- MYPN (myopalladin)
- NUGGC (nuclear GTPase, germinal center associated)
- OCIAD1 (OCIA domain containing 1)
- ORAI2 (ORAI calcium release-activated calcium modulator 2)
- PARD3 (par-3 family cell polarity regulator)
- PCP4L1 (Purkinje cell protein 4 like 1)
- PDHB (pyruvate dehydrogenase E1 subunit beta)
- PIGO (phosphatidylinositol glycan anchor biosynthesis class O)
- PLAA (phospholipase A2 activating protein)
- POLM (DNA polymerase mu)
- PRXL2A (peroxiredoxin like 2A)
- PTGIS (prostaglandin I2 synthase)
- PTPN4 (protein tyrosine phosphatase non-receptor type 4)
- RABGAP1L (RAB GTPase activating protein 1 like)
- RBM41 (RNA binding motif protein 41)
- RFK (riboflavin kinase)
- RNF19B (ring finger protein 19B)
- RPL14 (ribosomal protein L14)
- RTN2 (reticulon 2)
- SANBR (SANT and BTB domain regulator of CSR)
- SELENOI (selenoprotein I)
- SERINC1 (serine incorporator 1)
- SF3B3 (splicing factor 3b subunit 3)
- SGTB (small glutamine rich tetratricopeptide repeat co-chaperone beta)
- SH3BP5 (SH3 domain binding protein 5)
- SLC25A33 (solute carrier family 25 member 33)
- SLC43A3 (solute carrier family 43 member 3)
- SLC6A4 (solute carrier family 6 member 4)
- SLC7A11 (solute carrier family 7 member 11)
- SNIP1 (Smad nuclear interacting protein 1)
- SPEM1 (spermatid maturation 1)
- SPRING1 (SREBF pathway regulator in golgi 1)
- STX4 (syntaxin 4)
- SUGP1 (SURP and G-patch domain containing 1)
- SYNPO2L (synaptopodin 2 like)
- TENT4B (terminal nucleotidyltransferase 4B)
- THAP6 (THAP domain containing 6)
- THEM4 (thioesterase superfamily member 4)
- TIMM10 (translocase of inner mitochondrial membrane 10)
- TIPE1 (TNF alpha induced protein 8 like 1)
- TLR7 (toll like receptor 7)
- TMEM127 (transmembrane protein 127)
- TNIP3 (TNFAIP3 interacting protein 3)
- TRAF3IP2 (TRAF3 interacting protein 2)
- TRIM58 (tripartite motif containing 58)
- TRIOBP (TRIO and F-actin binding protein)
- TSPAN6 (tetraspanin 6)
- UACA (uveal autoantigen with coiled-coil domains and ankyrin repeats)
- UBE2B (ubiquitin conjugating enzyme E2 B)
- UBE2V2 (ubiquitin conjugating enzyme E2 V2)
- UBOX5 (U-box domain containing 5)
- USP15 (ubiquitin specific peptidase 15)
- VPS53 (VPS53 subunit of GARP complex)
- WRN (WRN RecQ like helicase)
- WWC1 (WW and C2 domain containing 1)
- XTBD1 (XRN2 binding domain containing 1)
- ZBTB25 (zinc finger and BTB domain containing 25)
- ZMAT3 (zinc finger matrin-type 3)
- ZNF347 (zinc finger protein 347)
- ZNF446 (zinc finger protein 446)
- ZNF578 (zinc finger protein 578)
- ZNF665 (zinc finger protein 665)
- ZNF7 (zinc finger protein 7)
- ZNF707 (zinc finger protein 707)
- ZNF865 (zinc finger protein 865)

Weak evidence from HITS-CLIP, PMID 23706177 (6):
WDR73, ABI2, N4BP2L2, ZNF785, RAB42, RMND1

Weak evidence from HITS-CLIP, PMID 23824327 (80):
ZNF554, CRY2, GATAD1, SLFN13, IMP4, GJD3, GOLGA2, RBL1, TPST2, POLR3F, MACF1, POLQ, THAP1, AP1M1, CBX5, ATCAY, ULBP3, POPDC1, A4GALT, RNF216, LNPK, SLC25A37, HOOK3, FOXO3, ANO7,
RNF152, FBXO47, WDR53, ASB8, ZNF562, POC1A, ZNF878, NEGR1, ARHGEF39, PRPF38A, RBM3, HMGN5, ZNF48, ICA1L, MFSD2A, DHODH, MTHFD2, ELOC, DPP9, SENP8, EMC3, CSNK1E, TENT5B, COL9A2, NMNAT1,
MOCS3, ZNF689, TLCD2, APOLD1, TRPC4AP, CERS4, SEC14L4, SIRAL2, ACAP2, PDCD4, PNRC1, CYP27C1, AKIRIN1, BHMT2, CEP135, DSTYK, SHROOM3, PGK1, PEX26, GRWD1, GRM6, TREM1, ZDHHC15, RGS6, PLAAT3,
ZNF626, FFAR4, EMC7, TIAL1, RPL7L1

Weak evidence from HITS-CLIP, PMID 24906430 (1):
TMOD3

Weak evidence from HITS-CLIP, PMID 27418678 (10):
C17orf75 CAPZA2 DCPH1 DNAAF10 FXN LRRC58 MPPE1 MRPS10 SLC44A4 SP2

Weak evidence from PAR-CLIP, PMID 20371350 (2):
- MKI67 (marker of proliferation Ki-67)
- VDAC2 (voltage dependent anion channel 2)

Weak evidence from PAR-CLIP, PMID 21572407 (4):
F2RL3, HSPA4L, SAMD8, TRIM4

Weak evidence from PAR-CLIP, PMID 22012620 (5):
- CALHM5 (calcium homeostasis modulator family member 5)
- MOGAT1 (monoacylglycerol O-acyltransferase 1)
- WDR97 (WD repeat domain 97)
- SLC35E2A (solute carrier family 35 member E2A (pseudogene))
- MPLKIP (M-phase specific PLK1 interacting protein)

Weak evidence from PAR-CLIP, PMID 22100165 (4):
HRH1, EMC1, SRGAP2, THSD4

Weak evidence from PAR-CLIP, PMID 22291592 (1):
TXNRD2

Weak evidence from PAR-CLIP, PMID 23446348 (78):
- CYCS (cytochrome c, somatic)
- MOB4 (MOB family member 4, phocein)
- ZNF526 (zinc finger protein 526)
- CRISPLD2 (cysteine rich secretory protein LCCL domain containing 2)
- ZNF563 (zinc finger protein 563)
- COMTD1 (catechol-O-methyltransferase domain containing 1)
- NT5C2 (5'-nucleotidase, cytosolic II)
- ZNF682 (zinc finger protein 682)
- UBXN2A (UBX domain protein 2A)
- ZNF460 (zinc finger protein 460)
- TYRO3 (TYRO3 protein tyrosine kinase)
- MED18 (mediator complex subunit 18)
- CASP16P (caspase 16, pseudogene)
- HMGB1 (high mobility group box 1)
- GPR155 (G protein-coupled receptor 155)
- NEK8 (NIMA related kinase 8)
- EIF4E (eukaryotic translation initiation factor 4E)
- THOC5 (THO complex subunit 5)
- ASH2L (ASH2 like, histone lysine methyltransferase complex subunit)
- SEPTIN14 (septin 14)
- HIP1 (huntingtin interacting protein 1)
- TTF2 (transcription termination factor 2)
- ZNF708 (zinc finger protein 708)
- TRIM73 (tripartite motif containing 73)
- HYPK (huntingtin interacting protein K)
- H2AC8 (H2A clustered histone 8)
- ARLN (allregulin)
- CCL5 (C-C motif chemokine ligand 5)
- PLPBP (pyridoxal phosphate binding protein)
- SPHAR
- DNAJC10 (DnaJ heat shock protein family (Hsp40) member C10)
- SLC30A2 (solute carrier family 30 member 2)
- FIG4 (FIG4 phosphoinositide 5-phosphatase)
- QRFPR (pyroglutamylated RFamide peptide receptor)
- NKAP (NFKB activating protein)
- HSPE1-MOB4 (HSPE1-MOB4 readthrough)
- STX17 (syntaxin 17)
- SLC25A15 (solute carrier family 25 member 15)
- FANCA (FA complementation group A)
- DCTN6 (dynactin subunit 6)
- WSB1 (WD repeat and SOCS box containing 1)
- CNKSR3 (CNKSR family member 3)
- CRCP (CGRP receptor component)
- BCAS4 (breast carcinoma amplified sequence 4)
- MFN1 (mitofusin 1)
- RAB4A (RAB4A, member RAS oncogene family)
- SDHAF1 (succinate dehydrogenase complex assembly factor 1)
- SLC2A8 (solute carrier family 2 member 8)
- GGA2 (golgi associated, gamma adaptin ear containing, ARF binding protein 2)
- CCDC30 (coiled-coil domain containing 30)
- CALCOCO2 (calcium binding and coiled-coil domain 2)
- SLC28A1 (solute carrier family 28 member 1)
- CEP72 (centrosomal protein 72)
- GARIN1A (golgi associated RAB2 interactor 1A)
- TRIM72 (tripartite motif containing 72)
- EFCAB11 (EF-hand calcium binding domain 11)
- TAOK1 (TAO kinase 1)
- SBNO1 (strawberry notch homolog 1)
- BCL2L2 (BCL2 like 2)
- C1orf220 (chromosome 1 putative open reading frame 220)
- SAV1 (salvador family WW domain containing protein 1)
- YIPF4 (Yip1 domain family member 4)
- TMEM134 (transmembrane protein 134)
- FOXK1 (forkhead box K1)
- TSLIG2 (tRNA splicing ligase complex subunit 2)
- PRIM1 (DNA primase subunit 1)
- TTLL12 (tubulin tyrosine ligase like 12)
- KCNMB1 (potassium calcium-activated channel subfamily M regulatory beta subunit 1)
- TRIM74 (tripartite motif containing 74)
- GADL1 (GAD like acidic amino acid decarboxylase 1)
- POLR3A (RNA polymerase III subunit A)
- CREB1 (cAMP responsive element binding protein 1)
- AGO3 (argonaute RISC catalytic component 3)
- SERF2 (small EDRK-rich factor 2)
- KIF6 (kinesin family member 6)
- PLA2G12A (phospholipase A2 group XIIA)
- TNRC6B (trinucleotide repeat containing adaptor 6B)
- COX19 (cytochrome c oxidase assembly factor COX19)

Weak evidence from PAR-CLIP, PMID 23592263 (17):
GTPBP2 CYP1B1 CTC1 PIK3C2B PPM1F ACSBG1 IFNLR1 ZBTB38 MIMS1 LIX1L SLC7A5 PER1 PHF5A TBL1XR1 ZNF275 DHX40 CNNM4

Weak evidence from PAR-CLIP, PMID 23708386 (2):
CNGA2, VPS26C

Weak evidence from PAR-CLIP, PMID 24398324 (1):
KRAS

Weak evidence from PAR-CLIP, PMID 26701625 (13):
- ILF3 (interleukin enhancer binding factor 3)
- POLL (DNA polymerase lambda)
- RBM20 (RNA binding motif protein 20)
- RPS6KA4 (ribosomal protein S6 kinase A4)
- SYNJ2BP (synaptojanin 2 binding protein)
- DCBLD2 (discoidin, CUB and LCCL domain containing 2)
- CTSA (cathepsin A)
- PHB2 (prohibitin 2)
- HOXB6 (homeobox B6)
- GPAT4 (glycerol-3-phosphate acyltransferase 4)
- PCGF3 (polycomb group ring finger 3)
- AGO2 (argonaute RISC catalytic component 2)
- YY1 (YY1 transcription factor)

Weak evidence from PAR-CLIP, PMID 27292025 (20):
- GMEB1 (glucocorticoid modulatory element binding protein 1)
- RFC2 (replication factor C subunit 2)
- GJC1 (gap junction protein gamma 1)
- BMPR1A (bone morphogenetic protein receptor type 1A)
- ZNF623 (zinc finger protein 623)
- TRIM65 (tripartite motif containing 65)
- ECHDC3 (enoyl-CoA hydratase domain containing 3)
- AGO4 (argonaute RISC component 4)
- C11orf98 (chromosome 11 open reading frame 98)
- SLC12A6 (solute carrier family 12 member 6)
- TXNL4A (thioredoxin like 4A)
- TBXA2R (thromboxane A2 receptor)
- BTG2 (BTG anti-proliferation factor 2)
- KIF3A (kinesin family member 3A)
- TPMT (thiopurine S-methyltransferase)
- DUSP18 (dual specificity phosphatase 18)
- TXK (TXK tyrosine kinase)
- METTL2B (methyltransferase 2B, tRNA N3-cytidine)
- STRIP2 (striatin interacting protein 2)
- ALDOA (aldolase, fructose-bisphosphate A)
